H3-4 (histone cluster 3, H3)
Signalling relations curated in SPIKE. Organism: Homo sapiens.

- Member of: HP1-BETA-H3K9me (complex)
- Upstream: CHUK activates (+) H3-4 by phosphorylation [Diepersloot 1989, PMID 2789342]
- Upstream: CK2 inhibits (-) the regulation of the regulation of H2AX by ATM by HP1-BETA-H3K9me by phosphorylation, acting on H3-4 [Ayoub 2008, PMID 18438399]
- Downstream: H3-4 activates (+) TP53BP1 by physical interaction [Shiloh 2006, PMID 16774833]
- Interacts with: KPNA1 (IP) [PMID 16713569]; KDM1A [PMID 17537733]; KDM4A [PMID 17567753]; CBX1 (Y2H) [PMID 18438399]; TAF1 (IP) [PMID 16713569]; TNFRSF1A (Y2H) [PMID 14743216, 17145710]; SFMBT1 (IP) [PMID 17599839]